Curated chemical-gene interactions, Comparative Toxicogenomics Database (part 1 of 10)
Organism: Homo sapiens

The compound results in increased expression of protein:
- CDH1, TJP1 (PMID 23243027)

The compound results in decreased expression of protein alternative form:
- TP63 (PMID 23243027)

The compound results in decreased expression of protein:
- VIM (PMID 23243027)

Interactions in context:
- [the compound co-treated with 4-(5-benzo(1,3)dioxol-5-yl-4-pyridin-2-yl-1H-imidazol-2-yl)benzamide co-treated with EGF protein co-treated with FGF2 protein] results in increased expression of A2M mRNA (PMID 34480604)
- [the compound co-treated with 4-(5-benzo(1,3)dioxol-5-yl-4-pyridin-2-yl-1H-imidazol-2-yl)benzamide co-treated with FGF2 protein] results in decreased expression of AAAS protein (PMID 37664457)
- [the compound co-treated with 4-(5-benzo(1,3)dioxol-5-yl-4-pyridin-2-yl-1H-imidazol-2-yl)benzamide co-treated with FGF2 protein] results in decreased expression of AARS1 protein (PMID 37664457)
- [the compound co-treated with 4-(5-benzo(1,3)dioxol-5-yl-4-pyridin-2-yl-1H-imidazol-2-yl)benzamide co-treated with FGF2 protein] results in increased expression of AARSD1 protein (PMID 37664457)
- [the compound co-treated with 4-(5-benzo(1,3)dioxol-5-yl-4-pyridin-2-yl-1H-imidazol-2-yl)benzamide co-treated with FGF2 protein] results in decreased expression of AASS protein (PMID 37664457)
- [the compound co-treated with 4-(5-benzo(1,3)dioxol-5-yl-4-pyridin-2-yl-1H-imidazol-2-yl)benzamide co-treated with EGF protein co-treated with FGF2 protein] results in decreased expression of ABCC1 mRNA (PMID 34480604)
- [the compound co-treated with 4-(5-benzo(1,3)dioxol-5-yl-4-pyridin-2-yl-1H-imidazol-2-yl)benzamide co-treated with FGF2 protein] results in decreased expression of ABCE1 protein (PMID 37664457)
- [the compound co-treated with 4-(5-benzo(1,3)dioxol-5-yl-4-pyridin-2-yl-1H-imidazol-2-yl)benzamide co-treated with FGF2 protein] results in decreased expression of ABCF1 protein (PMID 37664457)
- [the compound co-treated with 4-(5-benzo(1,3)dioxol-5-yl-4-pyridin-2-yl-1H-imidazol-2-yl)benzamide co-treated with FGF2 protein] results in increased expression of ABI2 protein (PMID 37664457)
- [the compound co-treated with 4-(5-benzo(1,3)dioxol-5-yl-4-pyridin-2-yl-1H-imidazol-2-yl)benzamide co-treated with FGF2 protein] results in decreased expression of ABRACL protein (PMID 37664457)
- [the compound co-treated with 4-(5-benzo(1,3)dioxol-5-yl-4-pyridin-2-yl-1H-imidazol-2-yl)benzamide co-treated with FGF2 protein] results in decreased expression of ACAA2 protein (PMID 37664457)
- [the compound co-treated with 4-(5-benzo(1,3)dioxol-5-yl-4-pyridin-2-yl-1H-imidazol-2-yl)benzamide co-treated with FGF2 protein] results in decreased expression of ACACA protein (PMID 37664457)
- [the compound co-treated with 4-(5-benzo(1,3)dioxol-5-yl-4-pyridin-2-yl-1H-imidazol-2-yl)benzamide co-treated with FGF2 protein] results in increased expression of ACAD9 protein (PMID 37664457)
- [the compound co-treated with 4-(5-benzo(1,3)dioxol-5-yl-4-pyridin-2-yl-1H-imidazol-2-yl)benzamide co-treated with FGF2 protein] results in increased expression of ACADM protein (PMID 37664457)
- [the compound co-treated with 4-(5-benzo(1,3)dioxol-5-yl-4-pyridin-2-yl-1H-imidazol-2-yl)benzamide co-treated with FGF2 protein] results in increased expression of ACADVL protein (PMID 37664457)
- [the compound co-treated with 4-(5-benzo(1,3)dioxol-5-yl-4-pyridin-2-yl-1H-imidazol-2-yl)benzamide co-treated with FGF2 protein] results in increased expression of ACAT2 protein (PMID 37664457)
- [the compound co-treated with 4-(5-benzo(1,3)dioxol-5-yl-4-pyridin-2-yl-1H-imidazol-2-yl)benzamide co-treated with FGF2 protein] results in increased expression of ACBD7 protein (PMID 37664457)
- [the compound co-treated with 4-(5-benzo(1,3)dioxol-5-yl-4-pyridin-2-yl-1H-imidazol-2-yl)benzamide co-treated with FGF2 protein] results in decreased expression of ACLY protein (PMID 37664457)
- [the compound co-treated with 4-(5-benzo(1,3)dioxol-5-yl-4-pyridin-2-yl-1H-imidazol-2-yl)benzamide co-treated with FGF2 protein] results in increased expression of ACP1 protein (PMID 37664457)
- [the compound co-treated with 4-(5-benzo(1,3)dioxol-5-yl-4-pyridin-2-yl-1H-imidazol-2-yl)benzamide co-treated with FGF2 protein] results in increased expression of ACP2 protein (PMID 37664457)
- [the compound co-treated with 4-(5-benzo(1,3)dioxol-5-yl-4-pyridin-2-yl-1H-imidazol-2-yl)benzamide co-treated with FGF2 protein] results in decreased expression of ACSL3 protein (PMID 37664457)
- [the compound co-treated with 4-(5-benzo(1,3)dioxol-5-yl-4-pyridin-2-yl-1H-imidazol-2-yl)benzamide co-treated with EGF protein co-treated with FGF2 protein] results in increased expression of ACSL5 mRNA (PMID 34480604)
- [the compound co-treated with 4-(5-benzo(1,3)dioxol-5-yl-4-pyridin-2-yl-1H-imidazol-2-yl)benzamide co-treated with FGF2 protein] results in decreased expression of ACTN1 protein (PMID 37664457)
- [the compound co-treated with 4-(5-benzo(1,3)dioxol-5-yl-4-pyridin-2-yl-1H-imidazol-2-yl)benzamide co-treated with EGF protein co-treated with FGF2 protein] results in increased expression of ACTN2 mRNA (PMID 34480604)
- [the compound co-treated with 4-(5-benzo(1,3)dioxol-5-yl-4-pyridin-2-yl-1H-imidazol-2-yl)benzamide co-treated with FGF2 protein] results in decreased expression of ACTN4 protein (PMID 37664457)
- [the compound co-treated with 4-(5-benzo(1,3)dioxol-5-yl-4-pyridin-2-yl-1H-imidazol-2-yl)benzamide co-treated with FGF2 protein] results in increased expression of ACTR1A protein (PMID 37664457)
- [the compound co-treated with 4-(5-benzo(1,3)dioxol-5-yl-4-pyridin-2-yl-1H-imidazol-2-yl)benzamide co-treated with FGF2 protein] results in decreased expression of ADAR protein (PMID 37664457)
- [the compound co-treated with 4-(5-benzo(1,3)dioxol-5-yl-4-pyridin-2-yl-1H-imidazol-2-yl)benzamide co-treated with FGF2 protein] results in increased expression of ADH5 protein (PMID 37664457)
- [the compound co-treated with 4-(5-benzo(1,3)dioxol-5-yl-4-pyridin-2-yl-1H-imidazol-2-yl)benzamide co-treated with FGF2 protein] results in increased expression of ADNP protein (PMID 37664457)
- [the compound co-treated with 4-(5-benzo(1,3)dioxol-5-yl-4-pyridin-2-yl-1H-imidazol-2-yl)benzamide co-treated with FGF2 protein] results in decreased expression of ADRM1 protein (PMID 37664457)
- [the compound co-treated with 4-(5-benzo(1,3)dioxol-5-yl-4-pyridin-2-yl-1H-imidazol-2-yl)benzamide co-treated with FGF2 protein] results in decreased expression of ADSL protein (PMID 37664457)
- [the compound co-treated with 4-(5-benzo(1,3)dioxol-5-yl-4-pyridin-2-yl-1H-imidazol-2-yl)benzamide co-treated with FGF2 protein] results in decreased expression of ADSS2 protein (PMID 37664457)
- [the compound co-treated with 4-(5-benzo(1,3)dioxol-5-yl-4-pyridin-2-yl-1H-imidazol-2-yl)benzamide co-treated with FGF2 protein] results in decreased expression of AFG3L2 protein (PMID 37664457)
- [the compound co-treated with 4-(5-benzo(1,3)dioxol-5-yl-4-pyridin-2-yl-1H-imidazol-2-yl)benzamide co-treated with EGF protein co-treated with FGF2 protein] results in decreased expression of AFP mRNA (PMID 34480604)
- [the compound co-treated with 4-(5-benzo(1,3)dioxol-5-yl-4-pyridin-2-yl-1H-imidazol-2-yl)benzamide co-treated with FGF2 protein] results in increased expression of AGK protein (PMID 37664457)
- [the compound co-treated with 4-(5-benzo(1,3)dioxol-5-yl-4-pyridin-2-yl-1H-imidazol-2-yl)benzamide co-treated with FGF2 protein] results in increased expression of AGO1 protein (PMID 37664457)
- [the compound co-treated with 4-(5-benzo(1,3)dioxol-5-yl-4-pyridin-2-yl-1H-imidazol-2-yl)benzamide co-treated with FGF2 protein] results in increased expression of AGRN protein (PMID 37664457)
- [the compound co-treated with 4-(5-benzo(1,3)dioxol-5-yl-4-pyridin-2-yl-1H-imidazol-2-yl)benzamide co-treated with FGF2 protein] results in decreased expression of AHCY protein (PMID 37664457)
- [the compound co-treated with 4-(5-benzo(1,3)dioxol-5-yl-4-pyridin-2-yl-1H-imidazol-2-yl)benzamide co-treated with FGF2 protein] results in increased expression of AHCYL2 protein (PMID 37664457)
- [the compound co-treated with 4-(5-benzo(1,3)dioxol-5-yl-4-pyridin-2-yl-1H-imidazol-2-yl)benzamide co-treated with FGF2 protein] results in decreased expression of AHNAK2 protein (PMID 37664457)
- [the compound co-treated with 4-(5-benzo(1,3)dioxol-5-yl-4-pyridin-2-yl-1H-imidazol-2-yl)benzamide co-treated with FGF2 protein] results in decreased expression of AHSA1 protein (PMID 37664457)
- [the compound co-treated with 4-(5-benzo(1,3)dioxol-5-yl-4-pyridin-2-yl-1H-imidazol-2-yl)benzamide co-treated with FGF2 protein] results in increased expression of AIDA protein (PMID 37664457)
- [the compound co-treated with 4-(5-benzo(1,3)dioxol-5-yl-4-pyridin-2-yl-1H-imidazol-2-yl)benzamide co-treated with FGF2 protein] results in decreased expression of AIF1L protein (PMID 37664457)
- [the compound co-treated with 4-(5-benzo(1,3)dioxol-5-yl-4-pyridin-2-yl-1H-imidazol-2-yl)benzamide co-treated with FGF2 protein] results in decreased expression of AIMP2 protein (PMID 37664457)
- [the compound co-treated with 4-(5-benzo(1,3)dioxol-5-yl-4-pyridin-2-yl-1H-imidazol-2-yl)benzamide co-treated with FGF2 protein] results in increased expression of AK3 protein (PMID 37664457)
- [the compound co-treated with 4-(5-benzo(1,3)dioxol-5-yl-4-pyridin-2-yl-1H-imidazol-2-yl)benzamide co-treated with FGF2 protein] results in decreased expression of AK4 protein (PMID 37664457)
- [the compound co-treated with 4-(5-benzo(1,3)dioxol-5-yl-4-pyridin-2-yl-1H-imidazol-2-yl)benzamide co-treated with FGF2 protein] results in decreased expression of AKAP12 protein (PMID 37664457)
- [the compound co-treated with 4-(5-benzo(1,3)dioxol-5-yl-4-pyridin-2-yl-1H-imidazol-2-yl)benzamide co-treated with FGF2 protein] results in increased expression of ALDH16A1 protein (PMID 37664457)
- [the compound co-treated with 4-(5-benzo(1,3)dioxol-5-yl-4-pyridin-2-yl-1H-imidazol-2-yl)benzamide co-treated with FGF2 protein] results in decreased expression of ALDH18A1 protein (PMID 37664457)
- [the compound co-treated with 4-(5-benzo(1,3)dioxol-5-yl-4-pyridin-2-yl-1H-imidazol-2-yl)benzamide co-treated with FGF2 protein] results in increased expression of ALDH4A1 protein (PMID 37664457)
- [the compound co-treated with 4-(5-benzo(1,3)dioxol-5-yl-4-pyridin-2-yl-1H-imidazol-2-yl)benzamide co-treated with FGF2 protein] results in increased expression of ALDH6A1 protein (PMID 37664457)
- [the compound co-treated with 4-(5-benzo(1,3)dioxol-5-yl-4-pyridin-2-yl-1H-imidazol-2-yl)benzamide co-treated with FGF2 protein] results in increased expression of ALDH7A1 protein (PMID 37664457)
- [the compound co-treated with 4-(5-benzo(1,3)dioxol-5-yl-4-pyridin-2-yl-1H-imidazol-2-yl)benzamide co-treated with FGF2 protein] results in increased expression of ALDH9A1 protein (PMID 37664457)
- [the compound co-treated with 4-(5-benzo(1,3)dioxol-5-yl-4-pyridin-2-yl-1H-imidazol-2-yl)benzamide co-treated with EGF protein co-treated with FGF2 protein] results in decreased expression of ALDOA mRNA (PMID 34480604)
- [the compound co-treated with 4-(5-benzo(1,3)dioxol-5-yl-4-pyridin-2-yl-1H-imidazol-2-yl)benzamide co-treated with FGF2 protein] results in decreased expression of ALDOA protein (PMID 37664457)
- [the compound co-treated with 4-(5-benzo(1,3)dioxol-5-yl-4-pyridin-2-yl-1H-imidazol-2-yl)benzamide co-treated with FGF2 protein] results in decreased expression of ALDOC protein (PMID 37664457)
- [the compound co-treated with 4-(5-benzo(1,3)dioxol-5-yl-4-pyridin-2-yl-1H-imidazol-2-yl)benzamide co-treated with EGF protein co-treated with FGF2 protein] results in increased expression of AMHR2 mRNA (PMID 34480604)
- [the compound co-treated with 4-(5-benzo(1,3)dioxol-5-yl-4-pyridin-2-yl-1H-imidazol-2-yl)benzamide co-treated with FGF2 protein] results in increased expression of ANKFY1 protein (PMID 37664457)
- [the compound co-treated with 4-(5-benzo(1,3)dioxol-5-yl-4-pyridin-2-yl-1H-imidazol-2-yl)benzamide co-treated with FGF2 protein] results in increased expression of ANKS1A protein (PMID 37664457)
- [the compound co-treated with 4-(5-benzo(1,3)dioxol-5-yl-4-pyridin-2-yl-1H-imidazol-2-yl)benzamide co-treated with FGF2 protein] results in increased expression of ANP32B protein (PMID 37664457)
- [the compound co-treated with 4-(5-benzo(1,3)dioxol-5-yl-4-pyridin-2-yl-1H-imidazol-2-yl)benzamide co-treated with FGF2 protein] results in increased expression of ANP32E protein (PMID 37664457)
- [the compound co-treated with 4-(5-benzo(1,3)dioxol-5-yl-4-pyridin-2-yl-1H-imidazol-2-yl)benzamide co-treated with EGF protein co-treated with FGF2 protein] results in increased expression of ANXA1 mRNA (PMID 34480604)
- [the compound co-treated with 4-(5-benzo(1,3)dioxol-5-yl-4-pyridin-2-yl-1H-imidazol-2-yl)benzamide co-treated with FGF2 protein] results in decreased expression of ANXA1 protein (PMID 37664457)
- [the compound co-treated with 4-(5-benzo(1,3)dioxol-5-yl-4-pyridin-2-yl-1H-imidazol-2-yl)benzamide co-treated with FGF2 protein] results in decreased expression of ANXA3 protein (PMID 37664457)
- [the compound co-treated with 4-(5-benzo(1,3)dioxol-5-yl-4-pyridin-2-yl-1H-imidazol-2-yl)benzamide co-treated with FGF2 protein] results in decreased expression of ANXA5 protein (PMID 37664457)
- [the compound co-treated with 4-(5-benzo(1,3)dioxol-5-yl-4-pyridin-2-yl-1H-imidazol-2-yl)benzamide co-treated with FGF2 protein] results in increased expression of AP1G1 protein (PMID 37664457)
- [the compound co-treated with 4-(5-benzo(1,3)dioxol-5-yl-4-pyridin-2-yl-1H-imidazol-2-yl)benzamide co-treated with FGF2 protein] results in increased expression of AP3M1 protein (PMID 37664457)
- [the compound co-treated with 4-(5-benzo(1,3)dioxol-5-yl-4-pyridin-2-yl-1H-imidazol-2-yl)benzamide co-treated with FGF2 protein] results in increased expression of AP3S1 protein (PMID 37664457)
- [the compound co-treated with 4-(5-benzo(1,3)dioxol-5-yl-4-pyridin-2-yl-1H-imidazol-2-yl)benzamide co-treated with FGF2 protein] results in increased expression of APMAP protein (PMID 37664457)
- [the compound co-treated with 4-(5-benzo(1,3)dioxol-5-yl-4-pyridin-2-yl-1H-imidazol-2-yl)benzamide co-treated with EGF protein co-treated with FGF2 protein] results in decreased expression of APOA1 mRNA (PMID 34480604)
- [the compound co-treated with 4-(5-benzo(1,3)dioxol-5-yl-4-pyridin-2-yl-1H-imidazol-2-yl)benzamide co-treated with FGF2 protein] results in decreased expression of APP protein (PMID 37664457)
- [the compound co-treated with 4-(5-benzo(1,3)dioxol-5-yl-4-pyridin-2-yl-1H-imidazol-2-yl)benzamide co-treated with FGF2 protein] results in decreased expression of APRT protein (PMID 37664457)
- [the compound co-treated with 4-(5-benzo(1,3)dioxol-5-yl-4-pyridin-2-yl-1H-imidazol-2-yl)benzamide co-treated with FGF2 protein] results in increased expression of ARAP1 protein (PMID 37664457)
- [the compound co-treated with 4-(5-benzo(1,3)dioxol-5-yl-4-pyridin-2-yl-1H-imidazol-2-yl)benzamide co-treated with FGF2 protein] results in increased expression of ARF5 protein (PMID 37664457)
- [the compound co-treated with 4-(5-benzo(1,3)dioxol-5-yl-4-pyridin-2-yl-1H-imidazol-2-yl)benzamide co-treated with FGF2 protein] results in increased expression of ARFGAP2 protein (PMID 37664457)
- [the compound co-treated with 4-(5-benzo(1,3)dioxol-5-yl-4-pyridin-2-yl-1H-imidazol-2-yl)benzamide co-treated with FGF2 protein] results in decreased expression of ARFIP1 protein (PMID 37664457)
- [the compound co-treated with 4-(5-benzo(1,3)dioxol-5-yl-4-pyridin-2-yl-1H-imidazol-2-yl)benzamide co-treated with FGF2 protein] results in decreased expression of ARG2 protein (PMID 37664457)
- [the compound co-treated with 4-(5-benzo(1,3)dioxol-5-yl-4-pyridin-2-yl-1H-imidazol-2-yl)benzamide co-treated with FGF2 protein] results in increased expression of ARGLU1 protein (PMID 37664457)
- [the compound co-treated with 4-(5-benzo(1,3)dioxol-5-yl-4-pyridin-2-yl-1H-imidazol-2-yl)benzamide co-treated with FGF2 protein] results in decreased expression of ARHGAP1 protein (PMID 37664457)
- [the compound co-treated with 4-(5-benzo(1,3)dioxol-5-yl-4-pyridin-2-yl-1H-imidazol-2-yl)benzamide co-treated with FGF2 protein] results in increased expression of ARHGAP35 protein (PMID 37664457)
- [the compound co-treated with 4-(5-benzo(1,3)dioxol-5-yl-4-pyridin-2-yl-1H-imidazol-2-yl)benzamide co-treated with FGF2 protein] results in increased expression of ARHGDIA protein (PMID 37664457)
- [the compound co-treated with 4-(5-benzo(1,3)dioxol-5-yl-4-pyridin-2-yl-1H-imidazol-2-yl)benzamide co-treated with FGF2 protein] results in decreased expression of ARID3B protein (PMID 37664457)
- [the compound co-treated with 4-(5-benzo(1,3)dioxol-5-yl-4-pyridin-2-yl-1H-imidazol-2-yl)benzamide co-treated with FGF2 protein] results in increased expression of ARIH1 protein (PMID 37664457)
- [the compound co-treated with 4-(5-benzo(1,3)dioxol-5-yl-4-pyridin-2-yl-1H-imidazol-2-yl)benzamide co-treated with FGF2 protein] results in increased expression of ARL3 protein (PMID 37664457)
- [the compound co-treated with 4-(5-benzo(1,3)dioxol-5-yl-4-pyridin-2-yl-1H-imidazol-2-yl)benzamide co-treated with FGF2 protein] results in increased expression of ARL6IP5 protein (PMID 37664457)
- [the compound co-treated with 4-(5-benzo(1,3)dioxol-5-yl-4-pyridin-2-yl-1H-imidazol-2-yl)benzamide co-treated with FGF2 protein] results in increased expression of ARL8B protein (PMID 37664457)
- [the compound co-treated with 4-(5-benzo(1,3)dioxol-5-yl-4-pyridin-2-yl-1H-imidazol-2-yl)benzamide co-treated with FGF2 protein] results in decreased expression of ARMC6 protein (PMID 37664457)
- [the compound co-treated with 4-(5-benzo(1,3)dioxol-5-yl-4-pyridin-2-yl-1H-imidazol-2-yl)benzamide co-treated with FGF2 protein] results in increased expression of ARMCX3 protein (PMID 37664457)
- [the compound co-treated with 4-(5-benzo(1,3)dioxol-5-yl-4-pyridin-2-yl-1H-imidazol-2-yl)benzamide co-treated with FGF2 protein] results in increased expression of ARPC1A protein (PMID 37664457)
- [the compound co-treated with 4-(5-benzo(1,3)dioxol-5-yl-4-pyridin-2-yl-1H-imidazol-2-yl)benzamide co-treated with FGF2 protein] results in decreased expression of ARPC1B protein (PMID 37664457)
- [the compound co-treated with 4-(5-benzo(1,3)dioxol-5-yl-4-pyridin-2-yl-1H-imidazol-2-yl)benzamide co-treated with FGF2 protein] results in increased expression of ARPC5 protein (PMID 37664457)
- [the compound co-treated with 4-(5-benzo(1,3)dioxol-5-yl-4-pyridin-2-yl-1H-imidazol-2-yl)benzamide co-treated with FGF2 protein] results in increased expression of ARSB protein (PMID 37664457)
- [the compound co-treated with 4-(5-benzo(1,3)dioxol-5-yl-4-pyridin-2-yl-1H-imidazol-2-yl)benzamide co-treated with EGF protein co-treated with FGF2 protein] results in increased expression of ASCL1 mRNA (PMID 34480604)
- [the compound co-treated with 4-(5-benzo(1,3)dioxol-5-yl-4-pyridin-2-yl-1H-imidazol-2-yl)benzamide co-treated with FGF2 protein] results in increased expression of ASMTL protein (PMID 37664457)
- [the compound co-treated with 4-(5-benzo(1,3)dioxol-5-yl-4-pyridin-2-yl-1H-imidazol-2-yl)benzamide co-treated with FGF2 protein] results in decreased expression of ASNS protein (PMID 37664457)
- [the compound co-treated with 4-(5-benzo(1,3)dioxol-5-yl-4-pyridin-2-yl-1H-imidazol-2-yl)benzamide co-treated with FGF2 protein] results in increased expression of ASRGL1 protein (PMID 37664457)
- [the compound co-treated with 4-(5-benzo(1,3)dioxol-5-yl-4-pyridin-2-yl-1H-imidazol-2-yl)benzamide co-treated with FGF2 protein] results in decreased expression of ASS1 protein (PMID 37664457)
- [the compound co-treated with 4-(5-benzo(1,3)dioxol-5-yl-4-pyridin-2-yl-1H-imidazol-2-yl)benzamide co-treated with FGF2 protein] results in decreased expression of ATAD3A protein (PMID 37664457)
- [the compound co-treated with 4-(5-benzo(1,3)dioxol-5-yl-4-pyridin-2-yl-1H-imidazol-2-yl)benzamide co-treated with FGF2 protein] results in increased expression of ATAT1 protein (PMID 37664457)
- [the compound co-treated with 4-(5-benzo(1,3)dioxol-5-yl-4-pyridin-2-yl-1H-imidazol-2-yl)benzamide co-treated with FGF2 protein] results in decreased expression of ATIC protein (PMID 37664457)
- [the compound co-treated with 4-(5-benzo(1,3)dioxol-5-yl-4-pyridin-2-yl-1H-imidazol-2-yl)benzamide co-treated with FGF2 protein] results in decreased expression of ATL2 protein (PMID 37664457)
- [the compound co-treated with 4-(5-benzo(1,3)dioxol-5-yl-4-pyridin-2-yl-1H-imidazol-2-yl)benzamide co-treated with FGF2 protein] results in decreased expression of ATP1B3 protein (PMID 37664457)
- [the compound co-treated with 4-(5-benzo(1,3)dioxol-5-yl-4-pyridin-2-yl-1H-imidazol-2-yl)benzamide co-treated with FGF2 protein] results in decreased expression of ATP6V1C1 protein (PMID 37664457)
- [the compound co-treated with 4-(5-benzo(1,3)dioxol-5-yl-4-pyridin-2-yl-1H-imidazol-2-yl)benzamide co-treated with FGF2 protein] results in increased expression of ATP6V1H protein (PMID 37664457)
- [the compound co-treated with 4-(5-benzo(1,3)dioxol-5-yl-4-pyridin-2-yl-1H-imidazol-2-yl)benzamide co-treated with FGF2 protein] results in decreased expression of ATP8 protein (PMID 37664457)
- [the compound co-treated with 4-(5-benzo(1,3)dioxol-5-yl-4-pyridin-2-yl-1H-imidazol-2-yl)benzamide co-treated with FGF2 protein] results in increased expression of ATXN10 protein (PMID 37664457)
- [the compound co-treated with 4-(5-benzo(1,3)dioxol-5-yl-4-pyridin-2-yl-1H-imidazol-2-yl)benzamide co-treated with FGF2 protein] results in decreased expression of ATXN2L protein (PMID 37664457)
- [the compound co-treated with 4-(5-benzo(1,3)dioxol-5-yl-4-pyridin-2-yl-1H-imidazol-2-yl)benzamide co-treated with FGF2 protein] results in increased expression of BACC1 protein (PMID 37664457)
- [the compound co-treated with 4-(5-benzo(1,3)dioxol-5-yl-4-pyridin-2-yl-1H-imidazol-2-yl)benzamide co-treated with FGF2 protein] results in increased expression of BAIAP2 protein (PMID 37664457)
- [the compound co-treated with 4-(5-benzo(1,3)dioxol-5-yl-4-pyridin-2-yl-1H-imidazol-2-yl)benzamide co-treated with FGF2 protein] results in increased expression of BASP1 protein (PMID 37664457)
- [the compound co-treated with 4-(5-benzo(1,3)dioxol-5-yl-4-pyridin-2-yl-1H-imidazol-2-yl)benzamide co-treated with FGF2 protein] results in decreased expression of BCAP31 protein (PMID 37664457)
- [the compound co-treated with 4-(5-benzo(1,3)dioxol-5-yl-4-pyridin-2-yl-1H-imidazol-2-yl)benzamide co-treated with FGF2 protein] results in increased expression of BCAS2 protein (PMID 37664457)
- [the compound co-treated with 4-(5-benzo(1,3)dioxol-5-yl-4-pyridin-2-yl-1H-imidazol-2-yl)benzamide co-treated with FGF2 protein] results in increased expression of BCKDHA protein (PMID 37664457)
- [the compound co-treated with 4-(5-benzo(1,3)dioxol-5-yl-4-pyridin-2-yl-1H-imidazol-2-yl)benzamide co-treated with FGF2 protein] results in increased expression of BDH2 protein (PMID 37664457)
- [the compound co-treated with 4-(5-benzo(1,3)dioxol-5-yl-4-pyridin-2-yl-1H-imidazol-2-yl)benzamide co-treated with FGF2 protein] results in increased expression of BLMH protein (PMID 37664457)
- [the compound co-treated with 4-(5-benzo(1,3)dioxol-5-yl-4-pyridin-2-yl-1H-imidazol-2-yl)benzamide co-treated with EGF protein co-treated with FGF2 protein] results in increased expression of BMP5 mRNA (PMID 34480604)
- [the compound co-treated with 4-(5-benzo(1,3)dioxol-5-yl-4-pyridin-2-yl-1H-imidazol-2-yl)benzamide co-treated with FGF2 protein] results in decreased expression of BOLA2 protein (PMID 37664457)
- [the compound co-treated with 4-(5-benzo(1,3)dioxol-5-yl-4-pyridin-2-yl-1H-imidazol-2-yl)benzamide co-treated with FGF2 protein] results in decreased expression of BOP1 protein (PMID 37664457)
- [the compound co-treated with 4-(5-benzo(1,3)dioxol-5-yl-4-pyridin-2-yl-1H-imidazol-2-yl)benzamide co-treated with FGF2 protein] results in decreased expression of BPTF protein (PMID 37664457)
- [the compound co-treated with 4-(5-benzo(1,3)dioxol-5-yl-4-pyridin-2-yl-1H-imidazol-2-yl)benzamide co-treated with FGF2 protein] results in increased expression of BRCC3 protein (PMID 37664457)
- [the compound co-treated with 4-(5-benzo(1,3)dioxol-5-yl-4-pyridin-2-yl-1H-imidazol-2-yl)benzamide co-treated with FGF2 protein] results in increased expression of BRD4 protein (PMID 37664457)
- [the compound co-treated with 4-(5-benzo(1,3)dioxol-5-yl-4-pyridin-2-yl-1H-imidazol-2-yl)benzamide co-treated with FGF2 protein] results in decreased expression of BRIX1 protein (PMID 37664457)
- [the compound co-treated with 4-(5-benzo(1,3)dioxol-5-yl-4-pyridin-2-yl-1H-imidazol-2-yl)benzamide co-treated with FGF2 protein] results in increased expression of BRK1 protein (PMID 37664457)
- [the compound co-treated with 4-(5-benzo(1,3)dioxol-5-yl-4-pyridin-2-yl-1H-imidazol-2-yl)benzamide co-treated with FGF2 protein] results in decreased expression of BSG protein (PMID 37664457)
- [the compound co-treated with 4-(5-benzo(1,3)dioxol-5-yl-4-pyridin-2-yl-1H-imidazol-2-yl)benzamide co-treated with FGF2 protein] results in increased expression of BTBD17 protein (PMID 37664457)
- [the compound co-treated with 4-(5-benzo(1,3)dioxol-5-yl-4-pyridin-2-yl-1H-imidazol-2-yl)benzamide co-treated with FGF2 protein] results in decreased expression of BTF3 protein (PMID 37664457)
- [the compound co-treated with 4-(5-benzo(1,3)dioxol-5-yl-4-pyridin-2-yl-1H-imidazol-2-yl)benzamide co-treated with FGF2 protein] results in decreased expression of BYSL protein (PMID 37664457)
- [the compound co-treated with 4-(5-benzo(1,3)dioxol-5-yl-4-pyridin-2-yl-1H-imidazol-2-yl)benzamide co-treated with FGF2 protein] results in decreased expression of C11ORF98 protein (PMID 37664457)
- [the compound co-treated with 4-(5-benzo(1,3)dioxol-5-yl-4-pyridin-2-yl-1H-imidazol-2-yl)benzamide co-treated with FGF2 protein] results in decreased expression of C1QBP protein (PMID 37664457)
- [the compound co-treated with 4-(5-benzo(1,3)dioxol-5-yl-4-pyridin-2-yl-1H-imidazol-2-yl)benzamide co-treated with FGF2 protein] results in decreased expression of CACYBP protein (PMID 37664457)
- [the compound co-treated with 4-(5-benzo(1,3)dioxol-5-yl-4-pyridin-2-yl-1H-imidazol-2-yl)benzamide co-treated with FGF2 protein] results in decreased expression of CAD protein (PMID 37664457)
- [the compound co-treated with 4-(5-benzo(1,3)dioxol-5-yl-4-pyridin-2-yl-1H-imidazol-2-yl)benzamide co-treated with FGF2 protein] results in increased expression of CADM1 protein (PMID 37664457)
- [the compound co-treated with 4-(5-benzo(1,3)dioxol-5-yl-4-pyridin-2-yl-1H-imidazol-2-yl)benzamide co-treated with FGF2 protein] results in decreased expression of CALR protein (PMID 37664457)
- [the compound co-treated with 4-(5-benzo(1,3)dioxol-5-yl-4-pyridin-2-yl-1H-imidazol-2-yl)benzamide co-treated with EGF protein co-treated with FGF2 protein] results in increased expression of CAMK2B mRNA (PMID 34480604)
- [the compound co-treated with 4-(5-benzo(1,3)dioxol-5-yl-4-pyridin-2-yl-1H-imidazol-2-yl)benzamide co-treated with FGF2 protein] results in increased expression of CAND1 protein (PMID 37664457)
- [the compound co-treated with 4-(5-benzo(1,3)dioxol-5-yl-4-pyridin-2-yl-1H-imidazol-2-yl)benzamide co-treated with FGF2 protein] results in increased expression of CANX protein (PMID 37664457)
- [the compound co-treated with 4-(5-benzo(1,3)dioxol-5-yl-4-pyridin-2-yl-1H-imidazol-2-yl)benzamide co-treated with FGF2 protein] results in decreased expression of CAP1 protein (PMID 37664457)
- [the compound co-treated with 4-(5-benzo(1,3)dioxol-5-yl-4-pyridin-2-yl-1H-imidazol-2-yl)benzamide co-treated with FGF2 protein] results in increased expression of CAP2 protein (PMID 37664457)
- [the compound co-treated with 4-(5-benzo(1,3)dioxol-5-yl-4-pyridin-2-yl-1H-imidazol-2-yl)benzamide co-treated with FGF2 protein] results in decreased expression of CAPG protein (PMID 37664457)
- [the compound co-treated with 4-(5-benzo(1,3)dioxol-5-yl-4-pyridin-2-yl-1H-imidazol-2-yl)benzamide co-treated with FGF2 protein] results in decreased expression of CAPN1 protein (PMID 37664457)

Compound: LDN 193189 (MeSH C554430)
